Organism: Homo sapiens
Type: enzyme
EC: 1.8.4.12, 1.8.4.14
Location: Isoform 2:Endoplasmic reticulum
General function: Involved in peptide-methionine-(S)-S-oxide reductase activity
Specific function: Catalyzes the reduction of free and protein-bound methionine sulfoxide to methionine. Isoform 2 is essential for hearing.
Domains: SelR (PF01641)

Reactions
Methionine + oxidized thioredoxin = L-methionine R-oxide + reduced thioredoxin (experimental data)

Associated metabolites
Methionine sulfoxide; L-Methionine

Pathways
Cystathionine Beta-Synthase Deficiency (SMP00177); Glycine N-methyltransferase Deficiency (SMP00222); Homocystinuria-megaloblastic anemia due to defect in cobalamin metabolism, cblG complementation type (SMP00570); Hypermethioninemia (SMP00341); Methionine Adenosyltransferase Deficiency (SMP00221); Methionine Metabolism (SMP00033); Methylenetetrahydrofolate Reductase Deficiency (MTHFRD) (SMP00340); S-Adenosylhomocysteine (SAH) Hydrolase Deficiency (SMP00214)

Gene Ontology
Biological process: protein repair
Cellular component: mitochondrion; endoplasmic reticulum
Function: peptide-methionine-(s)-s-oxide reductase activity; oxidoreductase activity, acting on a sulfur group of donors, disulfide as acceptor; oxidoreductase activity, acting on a sulfur group of donors; oxidoreductase activity; catalytic activity
Molecular function: metal ion binding; zinc ion binding; peptide-methionine (R)-S-oxide reductase activity
Process: metabolic process; oxidation reduction

References
PMID 14702039, PMID 15489334, PMID 17974005, PMID 12975309, PMID 15914630, PMID 14699060, PMID 16262444

Protein: Methionine-R-sulfoxide reductase B3 (gene MSRB3, UniProt Q8IXL7, HMDBP09183, locus 12q14.3); also called MsrB3